RHEA:48140: pheophorbide a oxygenase

Enzyme classification: EC 1.14.15.17, pheophorbide a oxygenase
Equation: pheophorbide a + 2 reduced [2Fe-2S]-[ferredoxin] + O2 + 2 H(+) = red chlorophyll catabolite + 2 oxidized [2Fe-2S]-[ferredoxin]
Left side:
- pheophorbide a [pheophorbide a(2−)]: CHEBI:58687; formula C35H34N4O5, charge -2; SMILES C=Cc1c(C)c2cc3nc(c4c5[nH]c(cc6nc(cc1[nH]2)C(C)=C6CC)c(C)c5C(=O)[C-]4C(=O)OC)[C@@H](CCC(=O)[O-])[C@@H]3C
- O2 [dioxygen]: CHEBI:15379; formula O2, charge 0; SMILES O=O
- 2 x reduced [2Fe-2S]-[ferredoxin]: GENERIC:10001; reactive part [2Fe-2S](1+) (CHEBI:33738)
- 2 x H(+) [hydron]: CHEBI:15378; formula H, charge 1; SMILES [H+]
Right side:
- red chlorophyll catabolite [red chlorophyll catabolite(2−)]: CHEBI:58716; formula C35H36N4O7, charge -2; SMILES C=CC1=C(C)/C(=C/C2=N/C(=C3\c4[nH]c(Cc5[nH]c(C=O)c(C)c5CC)c(C)c4C(=O)[C-]3C(=O)OC)[C@@H](CCC(=O)[O-])[C@@H]2C)NC1=O
- 2 x oxidized [2Fe-2S]-[ferredoxin]: GENERIC:10000; reactive part [2Fe-2S](2+) (CHEBI:33737)
Reaction SMILES (left to right): C=CC1=C(C)/C2=C/C3=N/C(=C4\C5=C(C(=O)[C-]4C(=O)OC)/C(C)=C(/C=C4\N=C(/C=C/1N2)C(C)=C4CC)N5)[C@@H](CCC(=O)[O-])[C@@H]3C.S1[Fe]S[Fe+]1.S1[Fe]S[Fe+]1.O=O.[H+].[H+]>>[H]C(=O)C1=C(C)C(CC)=C(CC2=C(C)C3=C(N2)/C(=C2\N=C(/C=C4\NC(=O)C(C=C)=C4C)[C@@H](C)[C@@H]2CCC(=O)[O-])[C-](C(=O)OC)C3=O)N1.S1[Fe+]S[Fe+]1.S1[Fe+]S[Fe+]1
Status: approved, chemically balanced.
Gene Ontology function: GO:0032441 pheophorbide a oxygenase activity
Cross-references: MetaCyc RXN-7740; KEGG R08921
Comment: Multi-step reaction: RHEA:48160 and RHEA:48164

Enzymes curated in Swiss-Prot (2 proteins, 2 organisms):
- Arabidopsis thaliana (Mouse-ear cress): PAO, Pheophorbide a oxygenase, chloroplastic (Q9FYC2; experimental; PMID:14657372)
- Oryza sativa subsp. japonica (Rice): PAO, Pheophorbide a oxygenase, chloroplastic (Q0DV66; physiological direction left-to-right; by similarity)

Literature: PMID:16669755, PMID:12223835, PMID:9624113, PMID:17237353, PMID:16844830, PMID:14657372
